Reaction catalysed:
- 10beta-hydroxytaxa-4(20),11-dien-5alpha-yl acetate + NADPH + O2 + H(+) = 10beta,14beta-dihydroxytaxa-4(20),11-dien-5alpha-yl acetate + NADP(+) + H2O
Rhea reactions: 10beta-hydroxytaxa-4(20),11-dien-5alpha-yl acetate + NADPH + O2 + H(+) = 10beta,14beta-dihydroxytaxa-4(20),11-dien-5alpha-yl acetate + NADP(+) + H2O (RHEA:31971)
Cofactors recorded on its proteins: heme (2)
Pathways recorded on its proteins:
- Alkaloid biosynthesis; taxol biosynthesis (2)

Swiss-Prot proteins (2 in 2 organisms):
- Taxus chinensis (Chinese yew) (Taxus wallichiana var. chinensis): T14bOH (A0A291FAY5)
- Taxus cuspidata (Japanese yew): T14bH (Q84KI1)

This is EC 1.14.13.146, taxoid 14beta-hydroxylase.
Class: Oxidoreductases (EC 1.-.-.-) > Acting on paired donors, with incorporation or reduction of molecular oxygen. The oxygen incorporated need not be derived from O2 (EC 1.14.-.-) > With NADH or NADPH as one donor, and incorporation of one atom of oxygen (EC 1.14.13.-)
Comments:
- Requires cytochrome P450.
- From the yew Taxus cuspidata.
- Also acts on taxa-4(20),11-dien-5alpha-yl acetate.
